VSTM2A (Homo sapiens): relations recorded in Comparative Toxicogenomics Database

VSTM2A is affected by 4,4'-sulfonyldiphenol [PMID 30616060]; Arsenic [PMID 25304211]; N-methyl-4-phenylpyridinium [PMID 24810058]; aflatoxin B1 [PMID 27153756]; all-trans-retinoic acid [PMID 23724009]; benzo[a]pyrene [PMID 27901495]; bisphenol A [PMID 31601247]; fulvestrant [PMID 31601247]; triclosan [PMID 30510588]; valproic acid [PMID 27188386].